Reaction: 3'-phosphoadenylylsulfate:L-tyrosine-methyl-ester sulfotransferase
KEGG reaction R04213

Equation:
3'-Phosphoadenylyl sulfate + L-Tyrosine methyl ester <=> Adenosine 3',5'-bisphosphate + L-Tyrosine methyl ester 4-sulfate

Compounds:
3'-Phosphoadenylyl sulfate (C00053, C10H15N5O13P2S)
Adenosine 3',5'-bisphosphate (C00054, C10H15N5O10P2)
L-Tyrosine methyl ester (C03404, C10H13NO3)
L-Tyrosine methyl ester 4-sulfate (C04201, C10H13NO6S)

Substrate-product pairs:
3'-Phosphoadenylyl sulfate / Adenosine 3',5'-bisphosphate (RC00007)
L-Tyrosine methyl ester / L-Tyrosine methyl ester 4-sulfate (RC00128)

Enzymes:
tyrosine-ester sulfotransferase (EC 2.8.2.9)

Cross-references:
RHEA: 19980
